MIR20B (microRNA 20b)
Signalling relations curated in SPIKE. Organism: Homo sapiens.

- Member of: mir-17 (family)
- Downstream: MIR20B inhibits (-) CDKN1A by mrna stability [Braun 2008, PMID 19074875] [Wan 2011, PMID 21741842]
- Downstream: MIR20B inhibits (-) ESR1. Luciferase activity assay [Castellano 2009, PMID 19706389]